Disease: Vibrio parahaemolyticus infection
KEGG disease H00307
Category: Bacterial infectious disease

Vibrio parahaemolyticus is a Gram-negative halophilic bacterium that naturally inhabits marine and estuarine environments. It is a well-recognized pathogen of both aquatic animals and humans. In the case of humans, it is often acquired through the consumption of raw or undercooked seafood, causing gastroenteritis with watery diarrhea.

## Pathogens
* Vibrio parahaemolyticus
* pore-forming toxin
* membrane-damaging toxin

## Classification
* Human diseases in ICD-11 classification > 01 Certain infectious or parasitic diseases > Gastroenteritis or colitis of infectious origin > Bacterial intestinal infections > 1A01  Intestinal infection due to other Vibrio
* Genome-based classification of infectious diseases > Bacterial infections > Infections caused by other gamma proteobacteria

## Cross-references
* ICD-11: 1A01
* MeSH: D014735

## References
* Austin B. Vibrios as causal agents of zoonoses. Vet Microbiol 140:310-7 (2010) doi:10.1016/j.vetmic.2009.03.015
* Shimohata T and Takahashi A. Diarrhea induced by infection of Vibrio parahaemolyticus. J Med Invest 57:179-82 (2010) doi:10.2152/jmi.57.179
